Relations of Homo sapiens ALPK2 in Comparative Toxicogenomics Database, through Pathway Commons
Pathway Commons computed the links between genes from records about chemicals. Many just mean that two genes share a chemical or a treatment in the cited papers.

ALPK2 has its expression controlled by NOG [PMID 27188386]; TGFB1 [PMID 30165855].
ALPK2 has its state changed by CXCL8 [PMID 25435355, 28238931]; HSPA1A [PMID 25435355, 31730894].
ALPK2 is affected by (-)-demecolcine [PMID 23649840]; (-)-epigallocatechin 3-gallate [PMID 22079256]; 1,1,1-Trichloro-2-(o-chlorophenyl)-2-(p-chlorophenyl)ethane [PMID 18204070]; 17beta-estradiol [PMID 20106945, 21632981, 30165855]; 17beta-hydroxy-5alpha-androstan-3-one [PMID 29581250]; 2,3,7,8-tetrachlorodibenzodioxine [PMID 20106945, 21632981]; 4,4'-sulfonyldiphenol [PMID 31601247]; CGP 52608 [PMID 28238834]; Dasatinib [PMID 20579391]; O-methyleugenol [PMID 32234424]; Tungsten carbide [PMID 18078969]; Vincristine [PMID 23649840]; aflatoxin B1 [PMID 27153756]; all-trans-retinoic acid [PMID 21934132]; aristolochic acid A [PMID 33212167]; benzo[a]pyrene [PMID 25435355, 27901495, 30157460]; bis(2-ethylhexyl) phthalate [PMID 31163220]; bisphenol A [PMID 31601247]; bisphenol F [PMID 31601247]; butanal [PMID 26079696]; calcitriol [PMID 21592394]; cisplatin [PMID 27392435]; cobalt atom [PMID 18078969]; copper(II) oxide [PMID 22077320]; copper(II) sulfate [PMID 19549813].
ALPK2 is affected by cyclosporin A [PMID 20106945, 21632981, 25562108, 27989131]; cytarabine [PMID 21198554]; deoxynivalenol [PMID 31863870]; dorsomorphin [PMID 27188386]; doxorubicin [PMID 29803840]; enzalutamide [PMID 29581250]; fenofibrate [PMID 25572481]; formaldehyde [PMID 23649840]; fulvestrant [PMID 31601247]; levonorgestrel [PMID 19074003]; mercury dibromide [PMID 26272509, 27188386]; methylmercury chloride [PMID 28001369]; nickel sulfate [PMID 22714537]; paracetamol [PMID 29067470]; perfluorononanoic acid [PMID 32588087]; perfluorooctane-1-sulfonic acid [PMID 32588087]; perfluorooctanoic acid [PMID 32588087, 36326898]; phenylmercury acetate [PMID 26272509, 27188386]; potassium chromate [PMID 22079256]; quercetin [PMID 21632981]; sodium arsenite [PMID 22714537, 29301061, 29361514, 37682722]; temozolomide [PMID 31758290]; testosterone [PMID 21592394]; testosterone undecanoate [PMID 19074003]; triadimefon [PMID 26705709].
ALPK2 is affected by trichostatin A [PMID 24935251, 26705709]; urethane [PMID 28818685]; valproic acid [PMID 23179753, 24383497, 26272509, 27188386, 28001369, 29154799]; zoledronic acid [PMID 24714768].
ALPK2 is in a complex with RORA.